NLRP14
Organism: Homo sapiens
Protein name: NACHT, LRR and PYD domains-containing protein 14

Ligands in cell-cell communication lists:
- Glycerol: listed by MetaLinksDB; metabolite binding; score 800
- Polyethylene glycol: listed by MetaLinksDB; metabolite binding; score 563